New Pro-Resolving n-3 Mediators Bridge Resolution of Infectious Inflammation to Tissue Regeneration
New Pro-Resolving n-3 Mediators Bridge Resolution of Infectious Inflammation to Tissue Regeneration. Charles N. Serhan, et al. Mol Aspects Med. 2018 Dec;64:1-17. PMC5832503, F8

Formation of 17S-hydro(peroxy)-4Z,7Z,10Z,13Z,15E,19Z-docosahexaenoic acid from DHA by 15-LOX type 1 initiates the PCTR biosynthetic pathway. This hydroperoxide is converted to 16S,17S-epoxy-7Z,10Z,13E,14E,19Z- docosahexaenoic acid, this allylic epoxide is precursor to PCTR1, that is transformed to PCTR2 that is in turn precursor to PCTR3.

Candidate Homo sapiens genes, from OCR of the figure and alias matching: LOX
